Target family: Mitochondrial function/Mitochondrial electron flow
Class: protein

Members:
1. Plasmodium falciparum cytochrome b
2. Plasmodium falciparum type II NADH:ubiquinone oxidoreductase